hypothetical protein (PA2137)

Organism: Pseudomonas aeruginosa PAO1
Location: Cytoplasmic
General function: phosphorelay signal transduction system